Reaction: benzaldehyde (MNXM371) + 2 O2 (MNXM735438) + NADPH (MNXM738702) = NADP(+) (MNXM5) + 1-hydroxy-6-oxocyclohex-2-ene-1-carboxylate (MNXM6951) + H2O (WATER)
Not balanced or not checked.
Compounds:
- benzaldehyde (MNXM371; chebi:17169), C7H6O, charge 0, SMILES O=CC1=CC=CC=C1
- O2 (MNXM735438; chebi:15379), O2, charge 0, SMILES O=O
- NADPH (MNXM738702; chebi:57783), C21H26N7O17P3, charge -4, SMILES NC(=O)C1=CN([C@@H]2O[C@H](COP(=O)([O-])OP(=O)([O-])OC[C@H]3O[C@@H](N4C=NC5=C4N=CN=C5N)[C@H](OP(=O)([O-])[O-])[C@@H]3O)[C@@H](O)[C@H]2O)C=CC1
- NADP(+) (MNXM5; chebi:58349), C21H25N7O17P3, charge -3, SMILES NC(=O)C1=CC=C[N+]([C@@H]2O[C@H](COP(=O)([O-])OP(=O)([O-])OC[C@H]3O[C@@H](N4C=NC5=C4N=CN=C5N)[C@H](OP(=O)([O-])[O-])[C@@H]3O)[C@@H](O)[C@H]2O)=C1
- 1-hydroxy-6-oxocyclohex-2-ene-1-carboxylate (MNXM6951; metacycM:CPD-13172), C7H7O4, charge -1, SMILES O=C([O-])C1(O)C=CCCC1=O
- H2O (WATER; mnx:WATER), H2O, charge 0, SMILES [H]O[H]

The same reaction in each source database:
- ModelSEED: NADPH + 2 O2 + 2 H+ + Benzaldehyde = H2O + NADP + 6-hydroxy-2-cyclohexen-one-carboxylate

Names: RXN-12259.c

Source identifiers: ModelSEED rxn22717
MetaNetX MNXR176345
